Pathway figure: Sulfur switches can exist as "Redox Sensors" and as "Redox Rheostats" in generic redox circuitry models
Paper: Non-equilibrium thermodynamics of thiol/disulfide redox systems: A perspective on redox systems biology. Melissa Kemp, et al. Free Radic Biol Med. ;44(6):921-937. PMC2587159, F3
Automatic matches of the figure's words to Homo sapiens gene names (unchecked): NCF2, NOX5, CYBA, RAC1, DUOX1, NOS2, NOS3, NOX4, ALB, NOX1, NOS1, CYBB, NOX3, DUOX2, NCF4, NCF1

Caption: Sulfur switches can exist as "Redox Sensors" and as "Redox Rheostats" in generic redox circuitry models. Simplified models show (A) oxidative stress pathway (solid line) associated with high levels of ROS, RNS, and free radicals from mitochondrial dysfunction, NADPH oxidase activation, and nitric oxide synthase activation triggered by pathologic upstream signals. Redox signaling pathway (B, broken line) shows the process involving relatively low levels of diffusible reactive species associated with physiologic condition. In redox signaling, the small diffusible reactive species, termed "redox messengers" are generated by ROS/RNS sources and react with redox-sensitive macromolecules termed "redox sensors". These redox sensors are often sulfur switches, consisting of sulfur atoms within specific proteins. Sulfur switches also occur as regulatory elements, termed "redox rheostats", which are not needed to define the pathway but regulate its activity. The characteristics of these sulfur switches can differ because the redox sensors are integral components of pathways while the sulfur rheostats regulate activity.
